Butanoate metabolism in Acinetobacter baumannii AYE
Subsystem of Curated model of A. baumannii AYE (BioModels MODEL2406250007), a genome-scale metabolic model of Acinetobacter baumannii AYE. It holds 14 reactions and 41 genes.

reaction | equation | compartment | EC | gene rule | PMID
Malate decarboxylating oxidoreductase (decarboxylating) | D-Malate + NAD+ → CO2 + NADH + Pyruvate | cytosol | 1.1.1.83 | ABAYE_RS14760 | -
3-HYDROXYBUTYRATE-DEHYDROGENASE-RXN | (R)-3-Hydroxybutanoate + NAD+ ⇌ Acetoacetate + H+ + NADH | cytosol | 1.1.1.30 | ABAYE_RS09790 | -
3-oxoacid CoA-transferase (Succinyl-CoA: acetoacetate) | Acetoacetate + Succinyl-CoA ⇌ Acetoacetyl-CoA + Succinate | cytosol | 2.8.3.5 | ABAYE_RS09810 and ABAYE_RS09815 | -
3-hydroxyacyl-CoA dehydrogenase (acetoacetyl-CoA) | Acetoacetyl-CoA + H+ + NADH ⇌ (S)-3-Hydroxybutanoyl-CoA + NAD+ | cytosol | 1.1.1.35 | ABAYE_RS07455 or ABAYE_RS12385 or ABAYE_RS17245 | -
3-Hydroxybutanoyl-CoA:NADP+ oxidoreductase | Acetoacetyl-CoA + H+ + NADPH ⇌ (S)-3-Hydroxybutanoyl-CoA + NADP+ | cytosol | 1.1.1.35, 1.1.1.157 | ABAYE_RS11660 or ABAYE_RS11940 | -
3 hydroxyacyl CoA dehydratase  3 hydroxybutanoyl CoA | (S)-3-Hydroxybutanoyl-CoA ⇌ (R)-3-Hydroxybutyryl-CoA | cytosol | - | ABAYE_RS03685 or ABAYE_RS17245 | -
Acetoin dehydrogenase | R Acetoin + NAD+ → Diacetyl C4H6O2 + H+ + NADH | cytosol | 1.1.1.303 | ABAYE_RS09965 | -
Acetoin dehydrogenase | R Acetoin + NADP+ → Diacetyl C4H6O2 + H+ + NADPH | cytosol | - | ABAYE_RS09965 | -
HMGL_2 | Hydroxymethylglutaryl CoA C27H39N7O20P3S → Acetoacetate + Acetyl-CoA + H+ | cytosol | - | ABAYE_RS02955 or ABAYE_RS05085 or ABAYE_RS10550 or ABAYE_RS11580 or ABAYE_RS11650 or ABAYE_RS11685 or ABAYE_RS11945 or ABAYE_RS11950 or ABAYE_RS13155 or ABAYE_RS14225 or ABAYE_RS15890 or ABAYE_RS17245 or ABAYE_RS18685 or ABAYE_RS18690 | -
Aminobutyraldehyde dehydrogenase | 4-Aminobutanal + H2O + NAD+ → 4-Aminobutanoate + 2 H+ + NADH | cytosol | 1.2.1.19, 1.2.1.3, 1.2.1.- | ABAYE_RS05595 or ABAYE_RS07685 or ABAYE_RS11785 or ABAYE_RS14150 | -
4-aminobutyrate transaminase | 4-Aminobutanoate + 2-Oxoglutarate ⇌ L-Glutamate + Succinic semialdehyde | cytosol | 2.6.1.19 | ABAYE_RS01565 | -
Succinate-semialdehyde dehydrogenase (NAD) | H2O + NAD+ + Succinic semialdehyde → 2 H+ + NADH + Succinate | cytosol | 1.2.1.16, 1.2.1.24 | gabD [ABAYE_RS01570] or gabD [ABAYE_RS11770] or gabD [ABAYE_RS14730] | -
Succinate-semialdehyde dehydrogenase (NADP) | H2O + NADP+ + Succinic semialdehyde → 2 H+ + NADPH + Succinate | cytosol | 1.2.1.79, 1.2.1.16 | gabD [ABAYE_RS01570] or gabD [ABAYE_RS11770] or gabD [ABAYE_RS14730] | -
Butanol synthase | Butanal + H+ + NADH ⇌ 1-Butanol + NAD+ | cytosol | 1.1.1.- | ABAYE_RS00775 or ABAYE_RS01085 or ABAYE_RS02940 or ABAYE_RS07200 or ABAYE_RS12975 or ABAYE_RS13055 or ABAYE_RS13080 or ABAYE_RS13105 or ABAYE_RS14190 or ABAYE_RS15895 or ABAYE_RS16800 | -

Genes: ABAYE_RS14760, gabD, ABAYE_RS07455, ABAYE_RS12385, ABAYE_RS17245, ABAYE_RS01565, ABAYE_RS09790, ABAYE_RS11660, ABAYE_RS11940, ABAYE_RS09965, ABAYE_RS09810, ABAYE_RS09815, ABAYE_RS03685, ABAYE_RS02955, ABAYE_RS05085, ABAYE_RS10550, ABAYE_RS11580, ABAYE_RS11650, ABAYE_RS11685, ABAYE_RS11945, ABAYE_RS11950, ABAYE_RS13155, ABAYE_RS14225, ABAYE_RS15890, ABAYE_RS18685, ABAYE_RS18690, ABAYE_RS05595, ABAYE_RS07685, ABAYE_RS11785, ABAYE_RS14150, ABAYE_RS00775, ABAYE_RS01085, ABAYE_RS02940, ABAYE_RS07200, ABAYE_RS12975, ABAYE_RS13055, ABAYE_RS13080, ABAYE_RS13105, ABAYE_RS14190, ABAYE_RS15895, ABAYE_RS16800